Pathway: peptidoglycan biosynthesis
Organism: Pseudomonas fluorescens (strain SBW25)

Class: Cell wall biogenesis

Member: Probable peptidoglycan glycosyltransferase FtsW, gene ftsW (PFLU_0946), UniProt C3KCS9, EC 2.4.99.28
  [GlcNAc-(1->4)-Mur2Ac(oyl-L-Ala-gamma-D-Glu-L-Lys-D-Ala-D-Ala)](n)-di-trans,octa-cis-undecaprenyl diphosphate + beta-D-GlcNAc-(1->4)-Mur2Ac(oyl-L-Ala-gamma-D-Glu-L-Lys-D-Ala-D-Ala)-di-trans,octa-cis-undecaprenyl diphosphate = [GlcNAc-(1->4)-Mur2Ac(oyl-L-Ala-gamma-D-Glu-L-Lys-D-Ala-D-Ala)](n+1)-di-trans,octa-cis-undecaprenyl diphosphate + di-trans,octa-cis-undecaprenyl diphosphate + H(+) [RHEA:23708]
  Location: Cell inner membrane; Multi-pass membrane protein
  Function: Peptidoglycan polymerase that is essential for cell division.
  Evidence for the pathway: by sequence model
Member: Phospho-N-acetylmuramoyl-pentapeptide-transferase, gene mraY (PFLU_0944), UniProt C3KCS7, EC 2.7.8.13
  UDP-N-acetyl-alpha-D-muramoyl-L-alanyl-gamma-D-glutamyl-meso-2,6-diaminopimeloyl-D-alanyl-D-alanine + di-trans,octa-cis-undecaprenyl phosphate = di-trans,octa-cis-undecaprenyl diphospho-N-acetyl-alpha-D-muramoyl-L-alanyl-D-glutamyl-meso-2,6-diaminopimeloyl-D-alanyl-D-alanine + UMP [RHEA:28386]
  Cofactors: Mg(2+)
  Location: Cell inner membrane; Multi-pass membrane protein
  Function: Catalyzes the initial step of the lipid cycle reactions in the biosynthesis of the cell wall peptidoglycan: transfers peptidoglycan precursor phospho-MurNAc-pentapeptide from UDP-MurNAc-pentapeptide onto the lipid carrier undecaprenyl phosphate, yielding undecaprenyl-pyrophosphoryl-MurNAc-pentapeptide, known as lipid I.
  Evidence for the pathway: by sequence model
Member: Biosynthetic peptidoglycan transglycosylase, gene mtgA (PFLU_5776), UniProt C3K3M0, EC 2.4.99.28
  [GlcNAc-(1->4)-Mur2Ac(oyl-L-Ala-gamma-D-Glu-L-Lys-D-Ala-D-Ala)](n)-di-trans,octa-cis-undecaprenyl diphosphate + beta-D-GlcNAc-(1->4)-Mur2Ac(oyl-L-Ala-gamma-D-Glu-L-Lys-D-Ala-D-Ala)-di-trans,octa-cis-undecaprenyl diphosphate = [GlcNAc-(1->4)-Mur2Ac(oyl-L-Ala-gamma-D-Glu-L-Lys-D-Ala-D-Ala)](n+1)-di-trans,octa-cis-undecaprenyl diphosphate + di-trans,octa-cis-undecaprenyl diphosphate + H(+) [RHEA:23708]
  Location: Cell inner membrane; Single-pass membrane protein
  Evidence for the pathway: by sequence model
Member: UDP-N-acetylglucosamine 1-carboxyvinyltransferase, gene murA (PFLU_0894), UniProt C3K8X4, EC 2.5.1.7
  phosphoenolpyruvate + UDP-N-acetyl-alpha-D-glucosamine = UDP-N-acetyl-3-O-(1-carboxyvinyl)-alpha-D-glucosamine + phosphate [RHEA:18681]
  Location: Cytoplasm
  Function: Cell wall formation. Adds enolpyruvyl to UDP-N-acetylglucosamine.
  Evidence for the pathway: by sequence model
Member: UDP-N-acetylmuramate--L-alanine ligase, gene murC (PFLU_0948), UniProt C3KCT1, EC 6.3.2.8
  UDP-N-acetyl-alpha-D-muramate + L-alanine + ATP = UDP-N-acetyl-alpha-D-muramoyl-L-alanine + ADP + phosphate + H(+) [RHEA:23372]
  Location: Cytoplasm
  Evidence for the pathway: by sequence model
Member: UDP-N-acetylglucosamine--N-acetylmuramyl-(pentapeptide) pyrophosphoryl-undecaprenol N-acetylglucosamine transferase, gene murG (PFLU_0947), UniProt C3KCT0, EC 2.4.1.227
  di-trans,octa-cis-undecaprenyl diphospho-N-acetyl-alpha-D-muramoyl-L-alanyl-D-glutamyl-meso-2,6-diaminopimeloyl-D-alanyl-D-alanine + UDP-N-acetyl-alpha-D-glucosamine = di-trans,octa-cis-undecaprenyl diphospho-[N-acetyl-alpha-D-glucosaminyl-(1->4)]-N-acetyl-alpha-D-muramoyl-L-alanyl-D-glutamyl-meso-2,6-diaminopimeloyl-D-alanyl-D-alanine + UDP + H(+) [RHEA:31227]
  Location: Cell inner membrane; Peripheral membrane protein; Cytoplasmic side
  Evidence for the pathway: by sequence model
